Organism: Saccharomyces cerevisiae S288C
EC: 3.2.2.3

Reactions catalysed
Nicotinamide riboside + Water => Hydrogen Ion + D-Ribose + Niacinamide

Function
Also acts on cytidine.

Enzyme or complex: Uridine nucleosidase (URH1, UniProt Q04179)